MNXR172228: protein deglycase

Reaction: N2-Acetyl-N-omega-(1-hydroxy-2-oxopropyl)arginine + H2O = (R)-lactate + acetylarginine
Not balanced or not checked.
Compounds:
- N2-Acetyl-N-omega-(1-hydroxy-2-oxopropyl)arginine (MNXM1099708; sabiorkM:30156)
- H2O (WATER; mnx:WATER), H2O, charge 0, SMILES [H]O[H]
- (R)-lactate (MNXM1371362; chebi:16004), C3H5O3, charge -1, SMILES C[C@@H](O)C(=O)[O-]
- acetylarginine (MNXM64030; chebi:143241), C8H16N4O3, charge 0, SMILES CC(=O)NC(CCCN=C(N)N)C(=O)O
EC numbers: 3.5.1.124 (protein deglycase)

The same reaction in each source database:
- SABIO-RK 14341: H2O + N2-Acetyl-N-omega-(1-hydroxy-2-oxopropyl)arginine = Lactate + N-Acetylarginine
